One subsystem of iCstr1054FB23 (BioModels MODEL2304270001), a genome-scale metabolic model of Corynebacterium striatum: 7 reactions and 9 genes.

reaction | equation | compartment | EC | gene rule | PMID
Alanine racemase | L-Alanine ⇌ D-Alanine | default | 5.1.1.1 | I6I11_11770 or I6I11_04645 | -
D-alanine-D-alanine ligase (reversible) | 2 D-Alanine + ATP ⇌ ADP + D-Alanyl-D-alanine + H+ + Phosphate | default | 6.3.2.4 | I6I11_01990 or I6I11_04660 | -
D-alanine transaminase | 2-Oxoglutarate + D-Alanine ⇌ D-Glutamate + Pyruvate | default | 2.6.1.21 | I6I11_11460 | -
Glutamate racemase | D-Glutamate ⇌ L-Glutamate | default | 5.1.1.3 | I6I11_06325 | -
UDP-N-acetylmuramoyl-L-alanyl-D-glutamate synthetase | ATP + D-Glutamate + UDP-N-acetylmuramoyl-L-alanine → ADP + H+ + Phosphate + UDP-N-acetylmuramoyl-L-alanyl-D-glutamate | default | 6.3.2.9 | I6I11_04680 | -
Diaminopimelate epimerase | LL-2,6-Diaminoheptanedioate ⇌ Meso-2,6-Diaminoheptanedioate | default | 5.1.1.7 | I6I11_03805 | -
Diaminopimelate decarboxylase | Meso-2,6-Diaminoheptanedioate + H+ → CO2 + L-Lysine | default | 4.1.1.20 | I6I11_01305 | -

Genes: I6I11_01990, I6I11_04660, I6I11_11770, I6I11_04645, I6I11_11460, I6I11_01305, I6I11_03805, I6I11_06325, I6I11_04680

Subsystem: D-Amino acid metabolism